A biochemical reaction

## Equation
Acetyl-CoA + (+)-Borneol <=> CoA + Bornyl acetate

## Compounds
CoA (C00010, C21H36N7O16P3S)
Acetyl-CoA (C00024, C23H38N7O17P3S)
(+)-Borneol (C01765, C10H18O)
Bornyl acetate (C11338, C12H20O2)

## Substrate-product pairs
CoA / Acetyl-CoA (RC00004)
(+)-Borneol / Bornyl acetate (RC00055)

Name of this reaction: acetyl-CoA:monoterpenol O-acetyltransferase
KEGG reaction R08532

## Enzymes
monoterpenol O-acetyltransferase (EC 2.3.1.69)
